MNXR171184: reaction in the MetaNetX namespace

Reaction: H(+) (MNXM1) + NADPH (MNXM738702) + 1-hexadecanoyl-2-(5-oxopentanoyl)-sn-glycero-3-phosphoethanolamine (MNXM746828) = NADP(+) (MNXM5) + 1-hexadecanoyl-2-(5-hydroxypentanoyl)-sn-glycero-3-phosphoethanolamine (MNXM746829)
Mass and charge balanced.
Compounds:
- H(+) (MNXM1; mnx:PROTON), H, charge 1, SMILES [H+]
- NADPH (MNXM738702; chebi:57783), C21H26N7O17P3, charge -4, SMILES NC(=O)C1=CN([C@@H]2O[C@H](COP(=O)([O-])OP(=O)([O-])OC[C@H]3O[C@@H](N4C=NC5=C4N=CN=C5N)[C@H](OP(=O)([O-])[O-])[C@@H]3O)[C@@H](O)[C@H]2O)C=CC1
- 1-hexadecanoyl-2-(5-oxopentanoyl)-sn-glycero-3-phosphoethanolamine (MNXM746828; chebi:142750), C26H50NO9P, charge 0, SMILES CCCCCCCCCCCCCCCC(=O)OC[C@H](COP(=O)([O-])OCC[NH3+])OC(=O)CCCC=O
- NADP(+) (MNXM5; chebi:58349), C21H25N7O17P3, charge -3, SMILES NC(=O)C1=CC=C[N+]([C@@H]2O[C@H](COP(=O)([O-])OP(=O)([O-])OC[C@H]3O[C@@H](N4C=NC5=C4N=CN=C5N)[C@H](OP(=O)([O-])[O-])[C@@H]3O)[C@@H](O)[C@H]2O)=C1
- 1-hexadecanoyl-2-(5-hydroxypentanoyl)-sn-glycero-3-phosphoethanolamine (MNXM746829; chebi:142751), C26H52NO9P, charge 0, SMILES CCCCCCCCCCCCCCCC(=O)OC[C@H](COP(=O)([O-])OCC[NH3+])OC(=O)CCCCO

The same reaction in each source database:
- Rhea 58756: 1-hexadecanoyl-2-(5-oxopentanoyl)-sn-glycero-3-phosphoethanolamine + NADPH + H(+) = 1-hexadecanoyl-2-(5-hydroxypentanoyl)-sn-glycero-3-phosphoethanolamine + NADP(+)
